iCHOv1: NUCLEOTIDE INTERCONVERSION
Organism: Cricetulus griseus
172 reactions and 118 genes.

1. ADPglucose diphosphatase, EC 3.6.1.21, 3.6.1.13, 3.6.1.9
   ADPglucose + H2O → AMP + D-Glucose 1-phosphate + 2 H+  (cytosol)
   Genes: Nudt5

2. ADPmannose diphosphatase, EC 3.6.1.21
   Adenosine-5'-Diphosphate-D-Mannose + H2O → AMP + 2 H+ + D-Mannose 1-phosphate  (cytosol)
   Genes: Nudt5

3. ADPribose diphosphatase, EC 3.6.1.13
   ADPribose + H2O → AMP + 2 H+ + Alpha-D-Ribose 5-phosphate  (cytosol)
   Genes: Nudt5 or Adprm

4. ADPribose diphosphatase (mitochondrial), EC 3.6.1.13
   ADPribose + H2O → AMP + 2 H+ + Alpha-D-Ribose 5-phosphate  (mitochondria)
   Genes: Nudt9

5. Adenylate kinase, EC 2.7.4.3
   AMP + ATP ⇌ 2 ADP  (cytosol)
   Genes: Cmpk1 or Ak1 or Ak5 or Ak7 or Ak8 or Ak9 or LOC100774576

6. Adenylate kinase  mitochondrial, EC 2.7.4.3
   AMP + ATP ⇌ 2 ADP  (mitochondria)
   Genes: Ak2 or Ak3 or LOC100774512 or Ak4

7. Adentylate kinase (GTP), EC 2.7.4.10, 2.7.4.4
   AMP + GTP ⇌ ADP + GDP  (cytosol)
   Genes: Ak5 or Ak7 or Ak8

8. Adentylate kinase  GTP, EC 2.7.4.10, 2.7.4.4
   AMP + GTP ⇌ ADP + GDP  (mitochondria)
   Genes: Ak3

9. Adenylate cyclase, EC 4.6.1.1
   ATP → CAMP + Diphosphate  (cytosol)
   Genes: Adcy1 or Adcy2 or Adcy3 or 103158658 or Adcy4 or Adcy5 or Adcy6 or Adcy7 or Adcy9 or Adcy10 or 103162985

10. 3',5'-cyclic-nucleotide phosphodiesterase, EC 3.1.4.53, 3.1.4.17
   CAMP + H2O → AMP + H+  (cytosol)
   Genes: Pde1b or Pde2a or Pde10a or Pde7b or Pde4d or Pde8b or LOC100756511 or Pde4a or Pde8a or Pde7a or Pde1a or Pde4c or Pde3a or Pde4b or Pde1c or Pde3b

11. Adenosine kinase, mitochondria, EC 2.7.1.74, 2.7.1.20
   Adenosine + ATP → ADP + AMP + H+  (mitochondria)

12. Adenosine monophosphate deaminase, EC 3.5.4.17, 3.5.4.6
   AMP + H2O + H+ → IMP + Ammonium  (cytosol)
   Genes: Ampd2 or Ampd1 or Ampd3

13. Adenylosuccinate synthase, EC 6.3.4.4
   L-Aspartate + GTP + IMP → N6-(1,2-Dicarboxyethyl)-AMP + GDP + 2 H+ + Phosphate  (cytosol)
   Genes: Adss2 or Adss1

14. Adenylsuccinate lyase, EC 4.3.2.2
   N6-(1,2-Dicarboxyethyl)-AMP → AMP + Fumarate  (cytosol)
   Genes: Adsl

15. IMP dehydrogenase, EC 1.1.1.205
   H2O + IMP + NAD+ → H+ + NADH + Xanthosine 5'-phosphate  (cytosol)
   Genes: Impdh1 or Impdh2

16. GMP synthase, EC 6.3.5.2
   ATP + L-Glutamine + H2O + Xanthosine 5'-phosphate → AMP + L-Glutamate + GMP + 2 H+ + Diphosphate  (cytosol)
   Genes: Gmps

17. Guanylate kinase (GMP:ATP), EC 2.7.4.8
   ATP + GMP ⇌ ADP + GDP  (cytosol)
   Genes: Guk1

18. GMP reductase, EC 1.7.1.7
   GMP + 2 H+ + NADPH → IMP + NADP+ + Ammonium  (cytosol)
   Genes: Gmpr2 or Gmpr

19. 5'-nucleotidase (GMP), EC 3.1.3.5
   GMP + H2O → Guanosine + Phosphate  (cytosol)
   Genes: Nt5c or Nt5c2

20. Guanosine aminohydrolase EC:3.5.4.15
   Guanosine + H2O + H+ → Ammonium + Xanthosine  (cytosol)

21. Purine-nucleoside phosphorylase (Xanthosine), EC 2.4.2.1, 2.4.2.-
   Phosphate + Xanthosine ⇌ Alpha-D-Ribose 1-phosphate + Xanthine  (cytosol)
   Genes: Pnp

22. Purine-nucleoside phosphorylase (Adenosine), EC 2.4.2.1
   Adenosine + Phosphate ⇌ Adenine + Alpha-D-Ribose 1-phosphate  (cytosol)
   Genes: Pnp

23. 5'-nucleotidase (XMP), EC 3.1.3.5
   H2O + Xanthosine 5'-phosphate → Phosphate + Xanthosine  (cytosol)
   Genes: Nt5c2

24. Ap4A hydrolase, asymmetrically, EC 3.6.1.61, 3.6.1.17
   P1,P4-Bis(5'-adenosyl) tetraphosphate + H2O → AMP + ATP + 2 H+  (cytosol)
   Genes: Nudt2

25. ATP diphosphohydrolase, EC 3.6.1.5
   ATP + 2 H2O → AMP + 2 H+ + 2 Phosphate  (extracellular space)
   Genes: Entpd3 or Entpd2 or Entpd5 or Entpd1 or Entpd6

26. ATP diphosphohydrolase, EC 3.6.1.5, 3.1.3.2, 3.6.1.9, 3.6.1.53, 3.6.1.15
   ADP + H2O → AMP + H+ + Phosphate  (extracellular space)
   Genes: Entpd3 or Entpd2 or Entpd5 or Entpd1 or Entpd6

27. 3',5'-bisphosphate nucleotidase, EC 3.1.3.7, 3.1.3.97
   H2O + Adenosine 3',5'-bisphosphate → AMP + Phosphate  (cytosol)
   Genes: Bpnt1

28. Deoxycytidine kinase, nuclear (ATP), EC 2.7.1.74, 2.7.1.145, 2.7.1.213
   ATP + Deoxycytidine ⇌ ADP + DCMP + H+  (nucleus)
   Genes: Dck

29. Deoxycytidine kinase, nuclear (UTP), EC 2.7.1.74
   Deoxycytidine + UTP ⇌ DCMP + H+ + UDP  (nucleus)
   Genes: Dck

30. Cytidylate kinase (dCMP,dGTP),nuclear
   DCMP + DGTP ⇌ DCDP + DGDP  (nucleus)
   Genes: Cmpk1

31. Cytidylate kinase (dCMP,dCTP),nuclear
   DCMP + DCTP ⇌ 2 DCDP  (nucleus)
   Genes: Cmpk1

32. Cytidylate kinase (dCMP,dATP),nuclear
   DATP + DCMP ⇌ DADP + DCDP  (nucleus)
   Genes: Cmpk1

33. Cytidylate kinase (CMP,dATP),nuclear
   CMP + DATP ⇌ CDP + DADP  (nucleus)
   Genes: Cmpk1

34. Cytidylate kinase (CMP,dGTP),nuclear
   CMP + DGTP ⇌ CDP + DGDP  (nucleus)
   Genes: Cmpk1

35. Cytidylate kinase (CMP),nuclear, EC 2.7.4.25, 2.7.4.14
   ATP + CMP ⇌ ADP + CDP  (nucleus)
   Genes: Cmpk1 or Ak9 or Ak6 or Ak8

36. Cytidylate kinase (CMP),nuclear
   CMP + GTP ⇌ CDP + GDP  (nucleus)
   Genes: Cmpk1 or Ak9 or Ak5 or Ak8

37. Cytidylate kinase (dCMP,CTP),nuclear
   CTP + DCMP ⇌ CDP + DCDP  (nucleus)
   Genes: Cmpk1

38. Cytidylate kinase (CMP,CTP),nuclear
   CMP + CTP ⇌ 2 CDP  (nucleus)
   Genes: Cmpk1

39. Cytidylate kinase (CMP,UTP),nuclear
   CMP + UTP ⇌ CDP + UDP  (nucleus)
   Genes: Cmpk1

40. Cytidylate kinase (CMP,dCTP),nuclear
   CMP + DCTP ⇌ CDP + DCDP  (nucleus)
   Genes: Cmpk1

41. Nucleoside-diphosphate kinase (ATP:CDP),nuclear, EC 2.7.4.6
   ATP + CDP ⇌ ADP + CTP  (nucleus)
   Genes: LOC100765914 and LOC100765627

42. UMP kinase (CTP),nuclear
   CTP + UMP ⇌ CDP + UDP  (nucleus)
   Genes: Cmpk1

43. Cytidylate kinase (dCMP,CTP),nuclear
   DCMP + UTP ⇌ DCDP + UDP  (nucleus)
   Genes: Cmpk1

44. Cytidylate kinase (dCMP),nuclear, EC 2.7.4.13, 2.7.4.14, 2.7.4.25
   ATP + DCMP ⇌ ADP + DCDP  (nucleus)
   Genes: Cmpk1 or Ak9 or Ak6 or Ak8

45. Cytidylate kinase (dCMP,GTP),nuclear
   DCMP + GTP ⇌ DCDP + GDP  (nucleus)
   Genes: Cmpk1 or Ak5 or Ak8

46. Nucleoside-diphosphate kinase (ATP:dCDP), nuclear, EC 2.7.4.6
   ATP + DCDP ⇌ ADP + DCTP  (nucleus)
   Genes: LOC100765914 and LOC100765627

47. UMP kinase (dCTP),nuclear
   DCTP + UMP ⇌ DCDP + UDP  (nucleus)
   Genes: Cmpk1

48. Nucleoside-diphosphate kinase (ATP:dGDP), nuclear, EC 2.7.4.6
   ATP + DGDP ⇌ ADP + DGTP  (nucleus)
   Genes: LOC100765914 and LOC100765627

49. UMP kinase (dGTP),nuclear
   DGTP + UMP ⇌ DGDP + UDP  (nucleus)
   Genes: Cmpk1

50. Nucleoside-diphosphate kinase (ATP:dADP), nuclear, EC 2.7.4.6
   ATP + DADP ⇌ ADP + DATP  (nucleus)
   Genes: LOC100765914 and LOC100765627

51. UMP kinase (dATP),nuclear
   DATP + UMP ⇌ DADP + UDP  (nucleus)
   Genes: Cmpk1

52. ATP:cytidine 5'-phosphotransferase, EC 2.7.1.48, 2.7.1.213
   ATP + Cytidine → ADP + CMP + H+  (cytosol)
   Genes: Uck1 or Uck2

53. Cytidine kinase (ATP), mitochondrial, EC 2.7.1.48, 2.7.1.213
   ATP + Cytidine → ADP + CMP + H+  (mitochondria)

54. Cytidine deaminase, nuclear, EC 3.5.4.5
   Cytidine + H2O + H+ → Ammonium + Uridine  (nucleus)
   Genes: Aicda

55. Cytidylate kinase (CMP), EC 2.7.4.25, 2.7.4.14
   ATP + CMP ⇌ ADP + CDP  (cytosol)
   Genes: Cmpk1 or Ak9 or Ak7 or Ak8

56. Cytidylate kinase (CMP,dGTP)
   CMP + DGTP ⇌ CDP + DGDP  (cytosol)
   Genes: Cmpk1

57. Cytidylate kinase (CMP)(GTP)
   CMP + GTP ⇌ CDP + GDP  (cytosol)
   Genes: Cmpk1 or Ak9 or Ak5 or Ak7 or Ak8

58. Adenylate kinase
   CTP + DCMP ⇌ CDP + DCDP  (cytosol)
   Genes: Cmpk1

59. Adenylate kinase
   CMP + CTP ⇌ 2 CDP  (cytosol)
   Genes: Cmpk1

60. Cytidylate kinase (CMP,UTP)
   CMP + UTP ⇌ CDP + UDP  (cytosol)
   Genes: Cmpk1

61. Cytidylate kinase (CMP,dATP)
   CMP + DATP ⇌ CDP + DADP  (cytosol)
   Genes: Cmpk1

62. Cytidylate kinase (CMP,dCTP)
   CMP + DCTP ⇌ CDP + DCDP  (cytosol)
   Genes: Cmpk1

63. Nucleoside-diphosphate kinase (ATP:CDP), EC 2.7.4.6
   ATP + CDP ⇌ ADP + CTP  (cytosol)
   Genes: (LOC100765914 and LOC100765627) or Nme3 or Nme7 or Nme6 or Nme5 or Ak1 or Ak5 or Ak7 or Ak8 or Ak9 or Cmpk1

64. UMP kinase (CTP)
   CTP + UMP ⇌ CDP + UDP  (cytosol)
   Genes: Cmpk1

65. Ribonucleoside-diphosphate reductase (CDP), EC 1.17.4.1
   CDP + Reduced thioredoxin → DCDP + H2O + Oxidized thioredoxin  (cytosol)
   Genes: Rrm1 and (Rrm2b or Rrm2)

66. Cytidylate kinase (dCMP,dGTP)
   DCMP + DGTP ⇌ DCDP + DGDP  (cytosol)
   Genes: Cmpk1

67. Cytidylate kinase (dCMP,dCTP)
   DCMP + DCTP ⇌ 2 DCDP  (cytosol)
   Genes: Cmpk1

68. Cytidylate kinase (dCMP,dATP)
   DATP + DCMP ⇌ DADP + DCDP  (cytosol)
   Genes: Cmpk1

69. Adenylate kinase (d form)
   DAMP + DATP ⇌ 2 DADP  (cytosol)
   Genes: Cmpk1

70. Nucleoside-diphosphate kinase (ATP:dADP), EC 2.7.4.6
   ATP + DADP ⇌ ADP + DATP  (cytosol)
   Genes: (LOC100765914 and LOC100765627) or Nme3 or Nme7 or Nme6 or Nme5 or Ak1 or Ak5 or Ak7 or Ak8 or Ak9

71. UMP kinase (dATP)
   DATP + UMP ⇌ DADP + UDP  (cytosol)
   Genes: Cmpk1

72. Cytidylate kinase (dCMP,UTP)
   DCMP + UTP ⇌ DCDP + UDP  (cytosol)
   Genes: Cmpk1

73. Cytidylate kinase (dCMP), EC 2.7.4.13, 2.7.4.14, 2.7.4.25
   ATP + DCMP ⇌ ADP + DCDP  (cytosol)
   Genes: Cmpk1 or Ak9 or Ak7 or Ak8

74. Cytidylate kinase (dCMP)(GTP)
   DCMP + GTP ⇌ DCDP + GDP  (cytosol)
   Genes: Cmpk1 or Ak5 or Ak7 or Ak8

75. Nucleoside-diphosphatase (dCDP), EC 3.6.1.6, 3.6.1.12
   DCDP + H2O → DCMP + H+ + Phosphate  (cytosol)

76. Nucleoside-diphosphate kinase (ATP:dCDP), EC 2.7.4.6
   ATP + DCDP ⇌ ADP + DCTP  (cytosol)
   Genes: (LOC100765914 and LOC100765627) or Nme3 or Nme7 or Nme6 or Nme5 or Ak1 or Ak5 or Ak7 or Ak8 or Ak9

77. UMP kinase (dCTP)
   DCTP + UMP ⇌ DCDP + UDP  (cytosol)
   Genes: Cmpk1

78. Deoxyguanylate kinase (dGMP:ATP), EC 2.7.4.13, 2.7.4.12, 2.7.4.8
   ATP + DGMP ⇌ ADP + DGDP  (cytosol)
   Genes: Guk1

79. Nucleoside-diphosphate kinase (ATP:dGDP), EC 2.7.4.6
   ATP + DGDP ⇌ ADP + DGTP  (cytosol)
   Genes: (LOC100765914 and LOC100765627) or Nme3 or Nme7 or Nme6 or Nme5 or Ak1 or Ak5 or Ak7 or Ak8 or Ak9 or Cmpk1

80. UMP kinase (dGTP)
   DGTP + UMP ⇌ DGDP + UDP  (cytosol)
   Genes: Cmpk1

81. Thioredoxin reductase (NADPH), EC 1.8.1.9, 1.6.4.5
   H+ + NADPH + Oxidized thioredoxin → NADP+ + Reduced thioredoxin  (cytosol)
   Genes: Txnrd1

82. Ribonucleoside-diphosphate reductase (ADP), EC 1.17.4.1
   ADP + Reduced thioredoxin → DADP + H2O + Oxidized thioredoxin  (cytosol)
   Genes: Rrm1 and (Rrm2b or Rrm2)

83. Ribonucleoside-diphosphate reductase (GDP), EC 1.17.4.1
   GDP + Reduced thioredoxin → DGDP + H2O + Oxidized thioredoxin  (cytosol)
   Genes: Rrm1 and (Rrm2b or Rrm2)

84. Ribonucleoside-diphosphate reductase (UDP), EC 1.17.4.1
   Reduced thioredoxin + UDP → DUDP + H2O + Oxidized thioredoxin  (cytosol)
   Genes: Rrm1 and (Rrm2b or Rrm2)

85. Nucleoside-diphosphatase (dUDP), EC 3.6.1.23
   DUDP + H2O → DUMP + H+ + Phosphate  (cytosol)

86. Thymidylate synthase, EC 2.1.1.45
   DUMP + 5,10-Methylenetetrahydrofolate → 7,8-Dihydrofolate + DTMP  (cytosol)
   Genes: Tyms

87. DTMP kinase, EC 2.7.4.13, 2.7.4.12, 2.7.4.9
   ATP + DTMP ⇌ ADP + DTDP  (cytosol)
   Genes: Dtymk

88. Nucleoside-diphosphate kinase (ATP:dTDP), EC 2.7.4.6
   ATP + DTDP ⇌ ADP + DTTP  (cytosol)
   Genes: (LOC100765914 and LOC100765627) or Nme3 or Nme7 or Nme6 or Nme5 or Ak1 or Ak5 or Ak7 or Ak8 or Ak9

89. Nucleoside-diphosphate kinase (ATP:dUDP), EC 2.7.4.6
   ATP + DUDP ⇌ ADP + DUTP  (cytosol)
   Genes: (LOC100765914 and LOC100765627) or Nme3 or Nme7 or Nme6 or Nme5 or Ak1 or Ak5 or Ak7 or Ak8 or Ak9 or Cmpk1

90. DUTP:cytidine 5'-phosphotransferase, EC 2.7.1.48
   Cytidine + DUTP ⇌ CMP + DUDP + H+  (cytosol)

91. DUTP:uridine 5'-phosphotransferase, EC 2.7.1.48
   DUTP + Uridine ⇌ DUDP + H+ + UMP  (cytosol)

92. UMP kinase, EC 2.7.4.4, 2.7.4.22, 2.7.4.14
   ATP + UMP ⇌ ADP + UDP  (cytosol)
   Genes: Cmpk1

93. UMP kinase (UTP)
   UMP + UTP ⇌ 2 UDP  (cytosol)
   Genes: Cmpk1

94. UMP kinase (GTP)
   GTP + UMP ⇌ GDP + UDP  (cytosol)
   Genes: Cmpk1

95. Cytidylate kinase (CMP),mitochondrial, EC 2.7.4.25, 2.7.4.14
   ATP + CMP ⇌ ADP + CDP  (mitochondria)
   Genes: Cmpk2

96. ATP:CDP phosphotransferase, mitochondria, EC 2.7.4.6
   ATP + CDP ⇌ ADP + CTP  (mitochondria)
   Genes: Nme4

97. Deoxyadenosine deaminase, extracellular, EC 3.5.4.4
   Deoxyadenosine + H2O + H+ → Deoxyinosine + Ammonium  (extracellular space)
   Genes: Ada

98. Deoxyadenosine kinase, nuclear, EC 2.7.1.74, 2.7.1.145, 2.7.1.76
   ATP + Deoxyadenosine → ADP + DAMP + H+  (nucleus)
   Genes: Adk

99. Deoxycytidine deaminase, nuclear, EC 3.5.4.5
   Deoxycytidine + H2O + H+ → Deoxyuridine + Ammonium  (nucleus)
   Genes: Aicda

100. Deoxyguanosine kinase, EC 2.7.1.74, 2.7.1.145, 2.7.1.113
   ATP + Deoxyguanosine → ADP + DGMP + H+  (mitochondria)
   Genes: Dguok

101. Deoxyguanylate kinase (dGMP:dATP) (mitochondrial)
   DATP + DGMP ⇌ DADP + DGDP  (mitochondria)

102. Nucleoside-diphosphate kinase, mitochondria, EC 2.7.4.6
   ATP + DADP ⇌ ADP + DATP  (mitochondria)
   Genes: Nme4

103. Nucleoside-diphosphate kinase (ATP:dGDP), mitochondrial, EC 2.7.4.6
   ATP + DGDP ⇌ ADP + DGTP  (mitochondria)
   Genes: Nme4

104. Deoxyuridine kinase (ATP:Deoxyuridine), EC 2.7.1.145, 2.7.1.21
   ATP + Deoxyuridine → ADP + DUMP + H+  (cytosol)
   Genes: Tk1 or Tk2

105. Deoxyuridine phosphorylase, EC 2.4.2.3, 2.4.2.1, 2.4.2.4, 2.4.2.2
   Deoxyuridine + Phosphate ⇌ 2-Deoxy-D-ribose 1-phosphate + Uracil  (cytosol)
   Genes: Upp2

106. Guanosine kinase (mitochondrial), EC 2.7.1.73
   ATP + Guanosine → ADP + GMP + H+  (mitochondria)

107. Guanylate kinase (GMP:ATP), mitochondrial, EC 2.7.4.8
   ATP + GMP ⇌ ADP + GDP  (mitochondria)

108. Guanylate cyclase, EC 4.6.1.2, 4.6.1.1
   GTP → 3',5'-Cyclic GMP + Diphosphate  (cytosol)
   Genes: LOC100750501 or Npr1 or Gucy2d or LOC100755503 or Gucy2c or Npr2 or Npr3 or ((Gucy1a2 or Gucy1a1) and (Gucy1b1 or LOC100752832))

109. 3',5'-cyclic-nucleotide phosphodiesterase, EC 3.1.4.35, 3.1.4.17
   3',5'-Cyclic GMP + H2O → GMP + H+  (cytosol)
   Genes: Pde1b or Pde2a or Pde10a or Pde5a or LOC100756511 or Pde9a or Pde1a or Pde3a or Pde1c or Pde3b or (((Pde6b and Pde6a) or Pde6c) and Pde6g and Pde6d)

110. Insosine kinase, mitochondrial, EC 2.7.1.73
   ATP + Inosine → ADP + H+ + IMP  (mitochondria)

111. Nucleoside-diphosphatase (IDP), extracellular, EC 3.6.1.6, 3.6.1.5, 3.6.1.64
   H2O + IDP → H+ + IMP + Phosphate  (extracellular space)
   Genes: Cant1

112. Nucleoside-diphosphatase (GDP), extracellular, EC 3.6.1.6, 3.6.1.5, 3.6.1.42
   GDP + H2O → GMP + H+ + Phosphate  (extracellular space)
   Genes: Cant1

113. 5'-nucleotidase (GMP), extracellular, EC 3.1.3.5
   GMP + H2O → Guanosine + Phosphate  (extracellular space)
   Genes: Nt5e

114. Nucleoside-diphosphatase (UDP), endoplasmic reticulum, EC 3.6.1.6, 3.6.1.5, 3.1.3.2, 3.6.1.9
   H2O + UDP → H+ + Phosphate + UMP  (endoplasmic reticulum)

115. Nucleoside-diphosphatase (UDP), extracellular, EC 3.6.1.6, 3.6.1.5, 3.1.3.2, 3.6.1.9
   H2O + UDP → H+ + Phosphate + UMP  (extracellular space)
   Genes: Cant1

116. 5'-nucleotidase (UMP), extracellular, EC 3.1.3.5
   H2O + UMP → Phosphate + Uridine  (extracellular space)

117. Nucleoside-diphosphatase (UDP), Golgi apparatus, EC 3.6.1.6, 3.6.1.5, 3.1.3.2, 3.6.1.9
   H2O + UDP → H+ + Phosphate + UMP  (golgi apparatus)
   Genes: Entpd4

118. Nucleoside-diphosphatase (UTP), extracellular, EC 3.6.1.39, 3.6.1.5, 3.1.3.2, 3.6.1.15
   H2O + UTP → H+ + Phosphate + UDP  (extracellular space)
   Genes: Cant1

119. Nucleoside-diphosphate kinase (ATP:GDP), EC 2.7.4.6
   ATP + GDP ⇌ ADP + GTP  (cytosol)
   Genes: (LOC100765914 and LOC100765627) or Nme3 or Nme7 or Nme6 or Nme5 or Ak1 or Ak5 or Ak7 or Ak8 or Ak9 or Cmpk1

120. Nucleoside-diphosphate kinase (ATP dIDP), EC 2.7.4.6
   ATP + DIDP; 2'-deoxyinosine-5'-diphosphate(3-) ⇌ ADP + DITP(4-)  (cytosol)
   Genes: (LOC100765914 and LOC100765627) or Nme3 or Nme7 or Nme6 or Nme5 or Ak1 or Ak5 or Ak7 or Ak8 or Ak9 or Cmpk1

121. Nucleoside triphosphate pyrophosphorylase (ditp), EC 3.6.1.66, 3.6.1.-
   DITP(4-) + H2O → DIMP C10H12N4O7P + H+ + Diphosphate  (cytosol)
   Genes: Itpa

122. 5'-nucleotidase (dIMP)
   DIMP C10H12N4O7P + H2O → Deoxyinosine + Phosphate  (cytosol)
   Genes: Nt5c or Nt5c2

123. Nucleoside-diphosphate kinase (ATP:dIDP), mitochondrial, EC 2.7.4.6
   ATP + DIDP; 2'-deoxyinosine-5'-diphosphate(3-) ⇌ ADP + DITP(4-)  (mitochondria)
   Genes: Nme4

124. Nucleoside-diphosphate kinase (ATP:dIDP), nuclear, EC 2.7.4.6
   ATP + DIDP; 2'-deoxyinosine-5'-diphosphate(3-) ⇌ ADP + DITP(4-)  (nucleus)
   Genes: LOC100765914 and LOC100765627

125. Nucleoside-diphosphate kinase (ATP:GDP), mitochondrial, EC 2.7.4.6
   ATP + GDP ⇌ ADP + GTP  (mitochondria)
   Genes: Nme4

126. Nucleoside-diphosphate kinase (ATP:GDP), nuclear, EC 2.7.4.6
   ATP + GDP ⇌ ADP + GTP  (nucleus)
   Genes: LOC100765914 and LOC100765627

127. Nucleoside-diphosphate kinase (ATP:UDP), EC 2.7.4.6
   ATP + UDP ⇌ ADP + UTP  (cytosol)
   Genes: (LOC100765914 and LOC100765627) or Nme3 or Nme7 or Nme6 or Nme5 or Ak1 or Ak5 or Ak7 or Ak9

128. Nucleoside diphosphate kinase  ATPIDP, EC 2.7.4.6
   ATP + IDP ⇌ ADP + ITP  (cytosol)
   Genes: (LOC100765914 and LOC100765627) or Nme3 or Nme7 or Nme6 or Nme5 or Ak1 or Ak5 or Ak7 or Ak8 or Ak9

129. Nucleoside triphosphate pyrophosphorylase (itp), EC 3.6.1.8, 3.6.1.-, 3.6.1.9
   H2O + ITP → H+ + IMP + Diphosphate  (cytosol)
   Genes: Itpa

130. ATP:UDP phosphotransferase, mitochondria, EC 2.7.4.6
   ATP + UDP ⇌ ADP + UTP  (mitochondria)
   Genes: Nme4

131. Nucleoside-diphosphate kinase (ATP:UDP), nuclear, EC 2.7.4.6
   ATP + UDP ⇌ ADP + UTP  (nucleus)
   Genes: LOC100765914 and LOC100765627

132. UMP kinase (UTP),nuclear
   UMP + UTP ⇌ 2 UDP  (nucleus)
   Genes: Cmpk1

133. ATP:IDP phosphotransferase, mitochondria, EC 2.7.4.6
   ATP + IDP ⇌ ADP + ITP  (mitochondria)
   Genes: Nme4

134. Nucleoside-diphosphate kinase (ATP:IDP), nuclear, EC 2.7.4.6
   ATP + IDP ⇌ ADP + ITP  (nucleus)
   Genes: LOC100765914 and LOC100765627

135. ATP:dTDP phosphotransferase, mitochondria, EC 2.7.4.6
   ATP + DTDP ⇌ ADP + DTTP  (mitochondria)
   Genes: Nme4

136. Nucleoside-diphosphate kinase (ATP:dTDP), nuclear, EC 2.7.4.6
   ATP + DTDP ⇌ ADP + DTTP  (nucleus)
   Genes: LOC100765914 and LOC100765627

137. Nucleoside-diphosphate kinase (ATP:dUDP), nuclear, EC 2.7.4.6
   ATP + DUDP ⇌ ADP + DUTP  (nucleus)
   Genes: LOC100765914 and LOC100765627

138. DUTP diphosphatase, nuclear, EC 3.6.1.-, 3.6.1.23, 3.6.1.9
   DUTP + H2O → DUMP + H+ + Diphosphate  (nucleus)
   Genes: Dut

139. ATP:dCDP phosphotransferase, mitochondria, EC 2.7.4.6
   ATP + DCDP ⇌ ADP + DCTP  (mitochondria)
   Genes: Nme4

140. 5'-nucleotidase (AMP), EC 3.1.3.5
   AMP + H2O → Adenosine + Phosphate  (cytosol)
   Genes: Nt5c or Nt5c2 or Nt5c1b or Nt5c1a

141. Adenosine kinase, EC 2.7.1.74, 2.7.1.20
   Adenosine + ATP → ADP + AMP + H+  (cytosol)
   Genes: Adk

142. 5'-nucleotidase (AMP), extracellular, EC 3.1.3.5
   AMP + H2O → Adenosine + Phosphate  (extracellular space)
   Genes: Nt5e

143. Nucleoside-triphosphatase (GTP), EC 3.6.1.5, 3.6.5.5, 3.6.1.15, 3.6.5.3, 3.6.5.1, 3.6.5.2, 3.6.5.6, 3.6.5.4
   GTP + H2O → GDP + H+ + Phosphate  (extracellular space)
   Genes: Cant1 or Ntpcr

144. Nucleoside triphosphate pyrophosphorylase (xtp), EC 3.6.1.66, 3.6.1.-
   H2O + XTP → H+ + Diphosphate + Xanthosine 5'-phosphate  (cytosol)
   Genes: Itpa

145. 5'-nucleotidase (UMP), mitochondrial, EC 3.1.3.5
   H2O + UMP → Phosphate + Uridine  (mitochondria)
   Genes: Nt5m

146. 5'-nucleotidase (CMP), extracellular, EC 3.1.3.5, 3.1.3.91
   CMP + H2O → Cytidine + Phosphate  (extracellular space)

147. 3',5'-cyclic-nucleotide phosphodiesterase,Golgi, EC 3.1.4.53, 3.1.4.17
   CAMP + H2O → AMP + H+  (golgi apparatus)
   Genes: Pde10a

148. 3',5'-cyclic-nucleotide phosphodiesterase, Golgi, EC 3.1.4.35, 3.1.4.17
   3',5'-Cyclic GMP + H2O → GMP + H+  (golgi apparatus)
   Genes: Pde10a

149. Guanosine 3',5'-cyclic phosphate 5'-nucleotidohydrolase, nucleus, EC 3.1.4.35, 3.1.4.17
   3',5'-Cyclic GMP + H2O → GMP + H+  (nucleus)
   Genes: Pde9a

150. Sulfate adenylyltransferase, EC 2.7.7.4
   ATP + H+ + Sulfate → Adenosine 5'-phosphosulfate + Diphosphate  (cytosol)
   Genes: LOC100762413 or Papss2

151. Adenylyl-sulfate kinase, EC 2.7.1.25
   Adenosine 5'-phosphosulfate + ATP → ADP + H+ + 3'-Phosphoadenylyl sulfate  (cytosol)
   Genes: LOC100762413 or Papss2

152. 3'-Phospho-5'-adenylyl sulfate 3'-phosphohydrolase, EC 3.1.3.7
   H2O + 3'-Phosphoadenylyl sulfate → Adenosine 5'-phosphosulfate + Phosphate  (cytosol)
   Genes: Bpnt1

153. Sulfate adenylyltransferase, nuclear, EC 2.7.7.4
   ATP + H+ + Sulfate → Adenosine 5'-phosphosulfate + Diphosphate  (nucleus)
   Genes: LOC100762413 or Papss2

154. Adenylyl-sulfate kinase, nuclear, EC 2.7.1.25
   Adenosine 5'-phosphosulfate + ATP → ADP + H+ + 3'-Phosphoadenylyl sulfate  (nucleus)
   Genes: LOC100762413 or Papss2

155. Thymidine kinase (ATP:thymidine), EC 2.7.1.145, 2.7.1.21
   ATP + Thymidine → ADP + DTMP + H+  (cytosol)
   Genes: Tk1 or Tk2

156. UMP kinase (GTP),nuclear
   GTP + UMP ⇌ GDP + UDP  (nucleus)
   Genes: Cmpk1

157. UMP kinase (mitochondrial, ATP), EC 2.7.4.4, 2.7.4.22, 2.7.4.14
   ATP + UMP ⇌ ADP + UDP  (mitochondria)
   Genes: Cmpk2

158. UMP kinase  nuclear, EC 2.7.4.4, 2.7.4.22, 2.7.4.14
   ATP + UMP ⇌ ADP + UDP  (nucleus)
   Genes: Cmpk1

159. Thioredoxin reductase  NADPH, EC 1.8.1.9, 1.6.4.5
   H+ + NADPH + Oxidized thioredoxin → NADP+ + Reduced thioredoxin  (mitochondria)
   Genes: Txnrd2

160. Hypoxanthine dehydrogenase, EC 1.17.1.4
   H2O + Hypoxanthine + NAD+ → H+ + NADH + Xanthine  (cytosol)

161. Deoxyadenosine deaminase, EC 3.5.4.4
   Deoxyadenosine + H2O + H+ → Deoxyinosine + Ammonium  (cytosol)
   Genes: Ada

162. Deoxyadenosine kinase, EC 2.7.1.74, 2.7.1.145, 2.7.1.76
   ATP + Deoxyadenosine → ADP + DAMP + H+  (cytosol)
   Genes: Adk

163. 5'-nucleotidase (dAMP), EC 3.1.3.5, 3.1.3.89
   DAMP + H2O → Deoxyadenosine + Phosphate  (cytosol)
   Genes: Nt5c or Nt5c2

164. Deoxyuridine kinase (ATP:Deoxyuridine), mitochondrial, EC 2.7.1.145, 2.7.1.21
   ATP + Deoxyuridine → ADP + DUMP + H+  (mitochondria)
   Genes: Tk2

165. 5'-nucleotidase (dUMP),mitochondrial, EC 3.1.3.5, 3.1.3.89
   DUMP + H2O → Deoxyuridine + Phosphate  (mitochondria)
   Genes: Nt5m

166. Uridylate kinase (dUMP), mitochondrial, EC 2.7.4.13, 2.7.4.4, 2.7.4.9
   ATP + DUMP ⇌ ADP + DUDP  (mitochondria)
   Genes: Cmpk2

167. ATP:dUDP phosphotransferase, mitochondria, EC 2.7.4.6
   ATP + DUDP ⇌ ADP + DUTP  (mitochondria)
   Genes: Nme4

168. DUTP diphosphatase, EC 3.6.1.-, 3.6.1.23, 3.6.1.9
   DUTP + H2O → DUMP + H+ + Diphosphate  (mitochondria)
   Genes: Dut

169. 5'-nucleotidase (dGMP), EC 3.1.3.5, 3.1.3.89
   DGMP + H2O → Deoxyguanosine + Phosphate  (cytosol)
   Genes: Nt5c or Nt5c2

170. Deoxyguanosine kinase, EC 2.7.1.74, 2.7.1.145, 2.7.1.113
   ATP + Deoxyguanosine → ADP + DGMP + H+  (cytosol)

171. 5'-nucleotidase (dTMP), mitochondrial, EC 3.1.3.35, 3.1.3.89, 3.1.3.5
   DTMP + H2O → Phosphate + Thymidine  (mitochondria)
   Genes: Nt5m

172. Thymidine kinase (ATP:thymidine), EC 2.7.1.145, 2.7.1.21
   ATP + Thymidine → ADP + DTMP + H+  (mitochondria)
   Genes: Tk2

Genes: Nudt5, Adprm, Nudt9, LOC100762413, Papss2, Adsl, Adss2, Adss1, Cmpk1, Ak1, Ak5, Ak7, Ak8, Ak9, LOC100774576, Ak2, Ak3, LOC100774512, Ak4, Adcy1, Adcy2, Adcy3, 103158658, Adcy4, Adcy5, Adcy6, Adcy7, Adcy9, Adcy10, 103162985, Adk, Ampd2, Ampd1, Ampd3, Nudt2, Entpd3, Entpd2, Entpd5, Entpd1, Entpd6, Bpnt1, Dck, Uck1, Uck2, Aicda, Cmpk2, Ak6, Ada, Guk1, Dguok, Dtymk, Tk1, Tk2, Upp2, Dut, Gmps, LOC100750501, Npr1, Gucy2d, LOC100755503, Gucy2c, Npr2, Npr3, Gucy1a2, Gucy1a1, Gucy1b1, LOC100752832, Impdh1, Impdh2, Gmpr2, Gmpr, Cant1, Entpd4, LOC100765914, LOC100765627, Nme3, Nme7, Nme6, Nme5, Nme4, Nt5c, Nt5c2, Nt5c1b, Nt5c1a, Nt5e, Ntpcr, Itpa, Nt5m, Pde1b, Pde2a, Pde10a, Pde7b, Pde4d, Pde8b, LOC100756511, Pde4a, Pde8a, Pde7a, Pde1a, Pde4c, Pde3a, Pde4b, Pde1c, Pde3b, Pde5a, Pde9a, Pde6b, Pde6a, Pde6c, Pde6g, Pde6d, Pnp, Rrm1, Rrm2b, Rrm2, Tyms, Txnrd1, Txnrd2